Causal activity model. Organism: Mus musculus.

1. activity of Sgms1 [PMID 27788151]
   is causally upstream of or within establishment of Sertoli cell barrier [PMID 27788151]

Gene products: Sgms1

Model: Sgms1 and male fertility